An enzyme

## Reaction
* ATP + UDP-N-acetyl-alpha-D-muramoyl-L-alanyl-D-glutamate + meso-2,6-diaminoheptanedioate = ADP + phosphate + UDP-N-acetyl-alpha-D-muramoyl-L-alanyl-gamma-D-glutamyl-meso-2,6-diaminoheptanedioate

## Reactions in KEGG
* ATP + UDP-N-acetylmuramoyl-L-alanyl-D-glutamate + meso-2,6-Diaminoheptanedioate <=> ADP + Orthophosphate + UDP-N-acetylmuramoyl-L-alanyl-gamma-D-glutamyl-meso-2,6-diaminopimelate (R02788)

## Substrates
* ATP; UDP-N-acetyl-alpha-D-muramoyl-L-alanyl-D-glutamate; meso-2,6-diaminoheptanedioate

## Products
* ADP; phosphate; UDP-N-acetyl-alpha-D-muramoyl-L-alanyl-gamma-D-glutamyl-meso-2,6-diaminoheptanedioate

## Pathways
* Lysine biosynthesis (map00300)
* Peptidoglycan biosynthesis (map00550)
* Metabolic pathways (map01100)

Name of this enzyme: UDP-N-acetylmuramoyl-L-alanyl-D-glutamate---2,6-diaminopimelate ligase
EC 6.3.2.13
Class: Ligases > Forming carbon-nitrogen bonds > Acid-D-amino-acid ligases (peptide synthases)
Systematic name: UDP-N-acetyl-alpha-D-muramoyl-L-alanyl-D-glutamate:meso-2,6-diaminoheptanedioate gamma-ligase (ADP-forming)
Also called: MurE synthetase [ambiguous]; UDP-N-acetylmuramoyl-L-alanyl-D-glutamate:meso-2,6-diamino-heptanedioate ligase (ADP-forming); UDP-N-acetylmuramoyl-L-alanyl-D-glutamyl-meso-2,6-diaminopimelate synthetase; UDP-N-acetylmuramoylalanyl-D-glutamate---2,6-diaminopimelate ligase; UDP-N-acetylmuramoyl-L-alanyl-D-glutamate:meso-2,6-diaminoheptanedioate gamma-ligase (ADP-forming)

## Comment
* Involved in the synthesis of a cell-wall peptide in bacteria. This enzyme adds diaminopimelate in Gram-negative organisms and in some Gram-positive organisms; in others EC 6.3.2.7 (UDP-N-acetylmuramoyl-L-alanyl-D-glutamate---L-lysine ligase) adds lysine instead. It is the amino group of the L-centre of the diaminopimelate that is acylated.

## Orthologs
* UDP-N-acetylmuramoyl-L-alanyl-D-glutamate--2,6-diaminopimelate ligase (murE, K01928): E. coli murE
* MurE/MurF fusion protein (murEF, K15792)

## History
* EC 6.3.2.13 created 1972, modified 2002, modified 2010

## References
* Mizuno Y and Ito E. Purification and properties of uridine diphosphate N-acetylmuramyl-L-alanyl-D-glutamate:meso-2,6-diaminopimelate ligase. J Biol Chem 243:2665-72 (1968) PMID:4967958
* van Heijenoort J. Recent advances in the formation of the bacterial peptidoglycan monomer unit. Nat Prod Rep 18:503-19 (2001) PMID:11699883
